EC 3.1.1.2: arylesterase (BRENDA) (part 8 of 10)
Reaction: a phenyl acetate + H2O = a phenol + acetate

Subunits:
- x * 20000, SDS-PAGE; uncultured organism [Wang 2011]
- x * 24000, His-tagged enzyme, SDS-PAGE; Sinorhizobium meliloti [Hwang 2011]
- x * 24000, calculated from amino acid sequence; uncultured organism [Wang 2011]
- x * 24315, His-tagged enzyme, calculated from amino acid sequence; Sinorhizobium meliloti [Hwang 2011]
- x * 40000, SDS-PAGE; Homo sapiens [Lu 2006, Bajaj 2014]
- x * 40000-45000, paraoxonase 1 is separated as three bands with an approximate molecular weight of 40000-45000 Da, SDS-PAGE; Homo sapiens, Oryctolagus cuniculus [Valiyaveettil 2010]
- x * 40000-45000, rabbit serum purified paraoxonase 1 shows three bands in the about 40000-45000 kDa molecular weight regions, SDS-PAGE; Oryctolagus cuniculus [Valiyaveettil 2011b]
- x * 41000, glycosylated enzyme, SDS-PAGE or mass spectrometry, x * 42000, glycosylated enzyme, SDS-PAGE or mass spectrometry, x * 44000, glycosylated enzyme, SDS-PAGE or mass spectrometry; Homo sapiens [Otto 2010]
- x * 42000-45000, purified recombinant human paraoxonase 1 shows three bands at about 42000-45000 Da range, SDS-PAGE; Homo sapiens [Valiyaveettil 2011b]
- x * 43000, PON1, SDS-PAGE; Bos taurus [Miyamoto 2005]
- x * 43000, SDS-PAGE; Homo sapiens, Rattus norvegicus, Bos taurus [Gan 1991, Smolen 1991, Rodrigo 2003, Erzengin 2014]
- x * 44000, SDS-PAGE; Homo sapiens [Brushia 2001]
- x * 45000, SDS-PAGE; Rattus norvegicus, Brevundimonas diminuta, Homo sapiens [Rodrigo 1999, Vanhooke 1996, Kanamori-Kataoka 2009, Yildiz 2008, Nguyen 2009, Samra 2010, Bayrak 2011, Tripathy 2017, Cebi 2015]
- x * 82000, SDS-PAGE; Brevundimonas diminuta [Roodveldt 2005]
- dimer (2 * 18000, SDS-PAGE); Petroselinum crispum [Matern 1983]
- dimer (2 * 35000, SDS-PAGE); Gluconobacter oxydans [Navarro-Gonzalez 2012]
- dimer (2 * 39000, recombinant enzyme); Homo sapiens [Draganov 2005]
- dimer (2 * 40000, SDS-PAGE); Homo sapiens [Draganov 2005]
- dimer (at 25°C, dynamic light scattering); Sulfolobus islandicus [Hiblot 2012]
- dimer (nonidentical, 2 * 40000, SDS-PAGE); Saccharomyces cerevisiae [Toshimitsu 1986]
- hexamer (6 * 36700, recombinant enzyme EstB, SDS-PAGE); Lacticaseibacillus casei [Fenster 2003]
- homodimer (2 * 36000, SDS-PAGE); Vulcanisaeta moutnovskia [Kallnik 2014]
- monomer (1 * 23400, SDS-PAGE); Lactobacillus helveticus [Fenster 2000]
- monomer (1 * 27500, estimated from amino acid sequence); Archaeoglobus fulgidus [Kim 2008]
- monomer (1 * 35175, MALDI-TOF mass spectrometry); Saccharolobus solfataricus [Park 2008]
- monomer (1 * 45000, SDS-PAGE); Triticum aestivum [Cummins 2001]
- monomer (1 * 65600, SDS-PAGE); Diabrotica virgifera virgifera [Zhou 2004]
- oligomer (once purified, human PON1 is as a mixture of at least two oligomerization states. The absence of human phosphate binding protein favors homo-oligomerization of PON1 into different state(s) of higher molecular size); Homo sapiens [Rochu 2007]
- trimer (3 * 42000, recombinant enzyme, SDS-PAGE); Homo sapiens [Draganov 2005]
- trimer 3 * 22900, sequence analysis; Sinorhizobium meliloti 1021 [Hwang 2010]

Molecular weight:
- 127500 Da (recombinant enzyme, nondenaturing PAGE); Homo sapiens [Draganov 2005]
- 18000 Da (2 * 18000, SDS-PAGE); Petroselinum crispum [Matern 1983]
- 180000 Da (and 78000, whether the latter is a subunit of the former is not known, gel filtration); Cavia porcellus [Bosmann 1972]
- 20000 Da (x * 20000, SDS-PAGE); uncultured organism [Wang 2011]
- 216500 Da (recombinant EstB, gel filtration); Lacticaseibacillus casei [Fenster 2003]
- 22600-25100 Da (gel filtration on Sephacryl 100 and 300); Lactobacillus helveticus [Fenster 2000]
- 22900 3 * 22900, sequence analysis; Sinorhizobium meliloti 1021 [Hwang 2010]
- 23400 Da (1 * 23400, SDS-PAGE); Lactobacillus helveticus [Fenster 2000]
- 24000 Da (x * 24000, His-tagged enzyme, SDS-PAGE); Sinorhizobium meliloti [Hwang 2011]
- 24000 Da (x * 24000, calculated from amino acid sequence); uncultured organism [Wang 2011]
- 24315 Da (x * 24315, His-tagged enzyme, calculated from amino acid sequence); Sinorhizobium meliloti [Hwang 2011]
- 27500 Da (estimated from amino acid sequence); Archaeoglobus fulgidus [Kim 2008]
- 30000-35000 Da (gel filtration); Petroselinum crispum [Matern 1983]
- 35000 Da (2 * 35000, SDS-PAGE); Gluconobacter oxydans [Navarro-Gonzalez 2012]
- 35175 Da (1 * 35175, MALDI-TOF mass spectrometry); Saccharolobus solfataricus [Park 2008]
- 35180 Da (MALDI-TOF mass spectrometry); Saccharolobus solfataricus [Park 2008]
- 36000 Da (2 * 36000, SDS-PAGE); Vulcanisaeta moutnovskia [Kallnik 2014]
- 36700 Da (6 * 36700, recombinant enzyme EstB, SDS-PAGE); Lacticaseibacillus casei [Fenster 2003]
- 37000 Da (SDS-PAGE); Saccharolobus solfataricus [Park 2008]
- 39000 Da (2 * 39000, recombinant enzyme); Homo sapiens [Draganov 2005]
- 39800 Da (rabbit serum contains two major species of PON monomers (42300 Da and 39800 Da), SDS-PAGE); Oryctolagus cuniculus [Kuo 1995]
- 40000 Da (2 * 40000, SDS-PAGE); Homo sapiens [Draganov 2005]
- 40000 Da (nonidentical, 2 * 40000, SDS-PAGE); Saccharomyces cerevisiae [Toshimitsu 1986]
- 40000 Da (x * 40000, SDS-PAGE); Homo sapiens [Lu 2006, Bajaj 2014]
- 41000 Da (x * 41000, glycosylated enzyme, SDS-PAGE or mass spectrometry, x * 42000, glycosylated enzyme, SDS-PAGE or mass spectrometry, x * 44000, glycosylated enzyme, SDS-PAGE or mass spectrometry); Homo sapiens [Otto 2010]
- 42000 Da (3 * 42000, recombinant enzyme, SDS-PAGE); Homo sapiens [Draganov 2005]
- 42000 Da (x * 41000, glycosylated enzyme, SDS-PAGE or mass spectrometry, x * 42000, glycosylated enzyme, SDS-PAGE or mass spectrometry, x * 44000, glycosylated enzyme, SDS-PAGE or mass spectrometry); Homo sapiens [Otto 2010]
- 42300 Da (rabbit serum contains two major species of PON monomers (42300 Da and 39800 Da), SDS-PAGE); Oryctolagus cuniculus [Kuo 1995]
- 43000 Da (x * 43000, PON1, SDS-PAGE); Bos taurus [Miyamoto 2005]
- 43000 Da (x * 43000, SDS-PAGE); Homo sapiens, Rattus norvegicus, Bos taurus [Gan 1991, Smolen 1991, Rodrigo 2003, Erzengin 2014]
- 44000 Da (x * 41000, glycosylated enzyme, SDS-PAGE or mass spectrometry, x * 42000, glycosylated enzyme, SDS-PAGE or mass spectrometry, x * 44000, glycosylated enzyme, SDS-PAGE or mass spectrometry); Homo sapiens [Otto 2010]
- 44000 Da (x * 44000, SDS-PAGE); Homo sapiens [Brushia 2001]
- 440000 Da; Bos taurus [Kitchen 1973]
- 440000 Da (gel filtration); Bos taurus [Don 1975]
- 45000 Da (SDS-PAGE); Homo sapiens [Kanamori-Kataoka 2009, Yildiz 2008]
- 45000 Da (gel filtration); Triticum aestivum [Cummins 2001]
- 45000 Da (x * 45000, SDS-PAGE); Rattus norvegicus, Brevundimonas diminuta, Homo sapiens [Rodrigo 1999, Vanhooke 1996, Nguyen 2009, Samra 2010, Bayrak 2011]
- 52000 Da (recombinant catalytic domain of NRE, SDS-PAGE); Mus musculus [Chang 2008]
- 65600 Da (gel filtration); Diabrotica virgifera virgifera [Zhou 2004]
- 69550 dynamic light scattering; Sinorhizobium meliloti 1021 [Hwang 2010]
- 76800 Da (gel filtration); Gluconobacter oxydans [Navarro-Gonzalez 2012]
- 78000 Da (and 180000, whether the former is a subunit of the latter is not known, gel filtration); Cavia porcellus [Bosmann 1972]
- 80000 Da (dynamic light scattering); Sulfolobus islandicus [Hiblot 2012]
- 82000 Da (gel filtration); Vulcanisaeta moutnovskia [Kallnik 2014]
- 82000 Da (x * 82000, SDS-PAGE); Brevundimonas diminuta [Roodveldt 2005]
- 84000 Da (gel filtration); Saccharomyces cerevisiae [Toshimitsu 1986]
- 91900 Da (serum PON1, nondenaturing PAGE); Homo sapiens [Draganov 2005]
- 94900 Da (recombinant enzyme, nondenaturing PAGE); Homo sapiens [Draganov 2005]
- 95600 Da (recombinant PON1, nondenaturing PAGE); Homo sapiens [Draganov 2005]

pH optimum:
- pH-rate profile of PON1 with 2-naphthyl acetate; Homo sapiens [Khersonsky 2006]
- 7; Lacticaseibacillus casei, Saccharolobus solfataricus, Gluconobacter oxydans [Fenster 2003, Park 2008, Navarro-Gonzalez 2012]
- 7 (native enzyme); Gluconobacter oxydans [Inmaculada 2016]
- 7-8; Archaeoglobus fulgidus, Pseudomonas oleovorans [Kim 2008, Haernvall 2017]
- 7.2 (assay at); Triticum aestivum, Avena fatua, Alopecurus myosuroides [Cummins 2001]
- 7.4 (assay at); Homo sapiens, Rattus norvegicus [Smolen 1991, Rodrigo 2003, Nguyen 2004, Nguyen 2006, Park 2006]
- 7.4 (beta-naphthyl acetate); Macrobrachium lamarrei [Murthy 1980]
- 7.5-8; Lactobacillus helveticus [Fenster 2000]
- 7.6; Cavia porcellus [Bosmann 1972]
- 7.6 (p-nitrophenyl acetate); Cavia porcellus [Bosmann 1972]
- 7.8 (p-nitrophenyl acetate); Felis catus [Ecobichon 1974]
- 7.8-8; Homo sapiens [Lorentz 2001]
- 8; Homo sapiens, uncultured organism [Samra 2010, Wang 2011]
- 8 (assay at); Homo sapiens, Oryctolagus cuniculus [Gan 1991, Haagen 1992, Lu 2005, Yeung 2004, Draganov 2005, Juretic 2006, Rochu 2007, Sirivarasai 2007, Schulpis 2007a, Isik 2007, Renault 2006, Le 2015]
- 8 (assay at, substrates 4-nitrophenyl phosphate and phenyl acetate); Bos taurus [Miyamoto 2005]
- 8 (cross-linked enzyme aggregate); Gluconobacter oxydans [Inmaculada 2016]
- 8 (p-nitrophenyl acetate); Saccharomyces cerevisiae [Toshimitsu 1986]
- 8 (substrate: methyl paraoxon); Vulcanisaeta moutnovskia [Kallnik 2014]
- 8.3 (assay at); Sulfolobus acidocaldarius [Bzdrenga 2014]
- 8.5; Brevundimonas diminuta [Vanhooke 1996]
- 8.5 (assay at); Homo sapiens [Santanam 2007, Schulpis 2007b]

pH range:
- 10 (beta-naphthyl acetate); Macrobrachium lamarrei [Murthy 1980]
- 3-12 (enzyme activity is decreased higher than pH 8.0, no activity at pH 3.0 and 12.0, about 10% relative activity is retained at pH 4 and 11); Archaeoglobus fulgidus [Kim 2008]
- 5-7; Lactiplantibacillus plantarum [Esteban-Torres 2014]
- 5-8; Gluconobacter oxydans [Navarro-Gonzalez 2012]
- 6-9 (more than 60% of the maximum activity is retained between pH 6.0 and 9.0); uncultured organism [Wang 2011]
- 7-9 (p-nitrophenyl acetate); Cavia porcellus [Bosmann 1972]
- 7-9 (pH 7.0: about 30% of maximal activity, pH 9.0: about 80% of maximal activity, substrate: methyl paraoxon); Vulcanisaeta moutnovskia [Kallnik 2014]
- 7.3-8.2 (about 50% of activity maximum at pH 7.3 and 8.2); Cavia porcellus [Bosmann 1972]

Temperature optimum:
- 25 °C (assay at); Homo sapiens, Bos taurus, Sulfolobus acidocaldarius, Oryctolagus cuniculus [Gan 1991, Haagen 1992, Yeung 2004, Draganov 2005, Miyamoto 2005, Santanam 2007, Rochu 2007, Sirivarasai 2007, Renault 2006, Bzdrenga 2014, Le 2015]
- 35-40 °C; Lactobacillus helveticus [Fenster 2000]
- 37 °C; Homo sapiens [Samra 2010]
- 37 °C (assay at); Cavia porcellus, Homo sapiens, Rattus norvegicus, Triticum aestivum, Avena fatua, Alopecurus myosuroides [Bosmann 1972, Smolen 1991, Pond 1998, Rodrigo 2003, Lorentz 2001, Cummins 2001, Lu 2005, Juretic 2006, Park 2006]
- 38 °C (assay at); Homo sapiens [Nguyen 2004]
- 40 °C; Gluconobacter oxydans, Lactiplantibacillus plantarum [Navarro-Gonzalez 2012, Esteban-Torres 2014]
- 40 °C (beta-naphthyl acetate); Macrobrachium lamarrei [Murthy 1980]
- 40 °C (native enzyme); Gluconobacter oxydans [Inmaculada 2016]
- 50 °C (cross-linked enzyme aggregate); Gluconobacter oxydans [Inmaculada 2016]
- 50-55 °C; Lacticaseibacillus casei [Fenster 2003]
- 60 °C; uncultured organism [Wang 2011]
- 70 °C (using ketoprofen ethyl ester as substrate); Archaeoglobus fulgidus [Kim 2008]
- 80 °C (substrate: methyl paraoxon); Vulcanisaeta moutnovskia [Kallnik 2014]
- 80 °C (using 4-nitrophenyl butyrate as substrate); Archaeoglobus fulgidus [Kim 2008]
- 94 °C; Saccharolobus solfataricus [Park 2008]

Temperature range:
- 25-80 °C (the enzyme activity towards does not significantly changed between 25°C and 80 °C); Pseudomonas oleovorans [Haernvall 2017]
- 40-65 °C (the enzyme exhibits more than 50% of the maximal activity between 40°C and 65°C); uncultured organism [Wang 2011]
- 40-90 °C (10% of activity is retained after 3 h at 90°C using ketoprofen ethyl ester as substrate, the enzyme shows about 50% activity at 40°C, 68% relative activity at 50°C, about 90% activity at 60°C, 100% activity at 70°C, about 90% activity at 80°C, and 58% activity at 90°C); Archaeoglobus fulgidus [Kim 2008]
- 60 °C (not active above, beta-naphthyl acetate); Macrobrachium lamarrei [Murthy 1980]
- 70-90 °C (70°C: about 60% of maximal activity, 90°C: about 50% of maximal activity, substrate: methyl paraoxon); Vulcanisaeta moutnovskia [Kallnik 2014]

pI:
- 4.6 (calculated from amino acid sequence); uncultured organism [Wang 2011]
- 4.6-4.7 (isoelectric focusing); Triticum aestivum [Cummins 2001]
- 4.89; Sinorhizobium meliloti 1021 [Hwang 2010]
- 5.1; Homo sapiens [Gan 1991]
- 5.3 (purified PON1, isoelectric focusing); Homo sapiens [Samra 2010]
- 8 (isoelectric focusing); Lactobacillus helveticus [Fenster 2000]

pH stability:
- 5-10 (almost 100% activity is maintained during the incubation period of 180 min); Rattus norvegicus [Rodrigo 2003]
- 5-11 (the enzyme is stable between pH 5.0 and 11.0, retaining more than 50% of the initial activity after incubation at 37°C for 1 h); uncultured organism [Wang 2011]
- 8 (diminishing the pH below 8.0 in the Tris/HCl medium does not cause the activation of arylesterase); Rattus norvegicus, Mus musculus [Nus 2008]
- 9 at pH 4-6 it is highly unstable and disordered, less than 40% of its maximal activity at pH 7.0; Sinorhizobium meliloti 1021 [Hwang 2010]

Thermal stability:
- human PON1 exhibits intrinsically a remarkable thermal stability. The association of human phosphate binding protein, though it does not change the denaturation temperature, strongly contributes to slow the rate of irreversible denaturation; Homo sapiens [Rochu 2007]
- 100 °C (boiling completely abolishes activity); Cavia porcellus [Bosmann 1972]
- 102 °C (Tm-value, wild-type enzyme); Sulfolobus islandicus [Hiblot 2012]
- 25 °C (increasing the temperature over 25°C in the Tris/HCl medium does not cause the activation of arylesterase); Rattus norvegicus, Mus musculus [Nus 2008]
- 40-55 °C (180 min, quite stable); Rattus norvegicus [Rodrigo 2003]
- 45-60 °C (the enzyme is stable at 45°C, retaining 91.5% of the activity after 1 h incubation. At 60°C, the enzyme activity decreases rapidly and only retains 16.8% of the activity after 1 h incubation); uncultured organism [Wang 2011]
- 50-60 °C (after 5 min of incubation at 60°C, 20 min at 55°C and 40 min at 50°C, the immobilized cross-linked enzyme aggregate loses all of its initial activity. However, at 40°C, it is still slightly active after 7 h incubation); Gluconobacter oxydans [Inmaculada 2016]
- 50-60 °C (deactivation); Lacticaseibacillus casei [Fenster 2003]
- 50-94 °C (the enzyme retains 52% of its activity after 50 h of incubation at 90°C, the enzyme is rapidly inactivated above 94°C, most of the enzyme activity is maintained for 5 days at 50°C, the enzyme activity gradually decreases with time at higher temperatures, approximately 70% of the enzyme activity remains after 5 days at 70°C, and 52% of it is still preserved after 50 h at 90°C, however, at 90°C after 5 days, the enzyme is completely inactivated); Saccharolobus solfataricus [Park 2008]
- 60 °C (90 min, 50% loss of activity); Rattus norvegicus [Rodrigo 2003]
- 60 °C (complete loss of activity above); Homo sapiens [Rochu 2007]
- 65 °C (no loss of activity after 180 min at 65°C); Archaeoglobus fulgidus [Kim 2008]
- 70 °C (3 h, 30% loss of specific activity (substrate: methyl paraoxon)); Vulcanisaeta moutnovskia [Kallnik 2014]
- 70 °C (no loss of activity after 180 min at 70°C); Archaeoglobus fulgidus [Kim 2008]
- 75 °C (about 20% loss of activity after 180 min at 75°C); Archaeoglobus fulgidus [Kim 2008]
- 80 °C (about 30% loss of activity after 180 min at 80°C); Archaeoglobus fulgidus [Kim 2008]
- 80 °C (half-life: 2 h, substrate: methyl paraoxon); Vulcanisaeta moutnovskia [Kallnik 2014]
- 80 °C (half-life: 84 min); Sulfolobus islandicus [Hiblot 2012]
- 85 °C (about 40% loss of activity after 180 min at 85°C); Archaeoglobus fulgidus [Kim 2008]
- 90 °C (about 50% loss of activity after 80 min at 90°C); Archaeoglobus fulgidus [Kim 2008]
- 90 °C (half-life: 26 min, substrate: methyl paraoxon); Vulcanisaeta moutnovskia [Kallnik 2014]
- 90 °C (half-life: 8.5 min); Sulfolobus islandicus [Hiblot 2012]
- 94 °C (Tm-value, mutant enzyme Y34Q); Sulfolobus islandicus [Hiblot 2012]
- 95 °C (half-life: 3.6 min); Sulfolobus islandicus [Hiblot 2012]
- 96 °C (Tm-value, mutant enzyme E14K); Sulfolobus islandicus [Hiblot 2012]
- 98 °C (Tm-value, mutant enzyme E14K/Y34Q); Sulfolobus islandicus [Hiblot 2012]

Stability:
- addition of di-oleoyl phosphatidylcholine to serum stabilizes PON1 activity and protects PON1 from nitrilotriacetic acid-induced inactivation; Mus musculus [Efrat 2009]
- association of paraoxonase 1 with high-density lipoprotein stabilizes the enzyme; Homo sapiens [Rock 2008]
- the enzyme is stabilized by the two major high density lipoprotein subfractions LpA-I and LpA-I,A-II; Homo sapiens [Moren 2008]

References:
[Toshimitsu 1986] Toshimitsu, N.; Hamada, H.; Kojima, M. Purification and some properties of an esterase from yeast (1986), J. Ferment. Technol., 64, 459-462.
[Matern 1983] Matern, U. Acylhydrolases from parsley (Petroselinum hortense). Relative distribution and properties of four esterases hydrolyzing malonic acid hemiesters of flavonoid glucosides (1983), Arch. Biochem. Biophys., 224, 261-271.
[Murthy 1980] Murthy, R.C.; Saxena, P. Esterase activity in the hepatopancreas of Macrobrachium lamerrei (Crustacea: Decapoda) (1980), Experientia, 36, 323-325.
[Don 1975] Don, M.M.; Masters, C.J.; Winzor, D.J. Further evidence for the concept of bovine plasma arylesterase as a lipoprotein (1975), Biochem. J., 151, 625-630.
[Ecobichon 1974] Ecobichon, D.J. Characterization of the esterases of feline serum (1974), Can. J. Biochem., 52, 1073-1078.
[Kitchen 1973] Kitchen, B.J.; Masters, C.J.; Winzor, D.J. Effects of lipid removal on the molecular size and kinetic properties of bovine plasma arylesterase (1973), Biochem. J., 135, 93-99.
[Bosmann 1972] Bosmann, H.B. Membrane marker enzymes. Characterization of an arylesterase of guinea pig cerebral cortex utilizing p-nitrophenyl acetate as substrate (1972), Biochim. Biophys. Acta, 276, 180-191.
[Gan 1991] Gan, K.N.; Smolen, A.; Eckerson, H.W.; La Du, B.N. Purification of human serum paraoxonase/arylesterase. Evidence for one esterase catalyzing both activities (1991), Drug Metab. Dispos., 19, 100-106.
[Smolen 1991] Smolen, A.; Eckerson, H.W.; Gan, K.N.; Hailat, N.; La Du, B.N. Characteristics of the genetically determined allozymic forms of human serum paraoxonase/arylesterase (1991), Drug Metab. Dispos., 19, 107-112.
[Haagen 1992] Haagen, L.; Brock, A. A new automated method for phenotyping arylesterase (EC 3.1.1.2) based upon inhibition of enzymatic hydrolysis of 4-nitrophenyl acetate by phenyl acetate (1992), Eur. J. Clin. Chem. Clin. Biochem., 30, 391-395.
[Pond 1998] Pond, A.L.; Chambers, H.W.; Coyne, C.P.; Chamers, J.E. Purification of two rat hepatic proteins with A-esterase activity toward chlorpyrifos-oxon and paraoxon (1998), J. Pharmacol. Exp. Ther., 286, 1404-1411.
[Rodrigo 1999] Rodrigo, L.; Gil, F.; Hernandez, A.F.; Pla, A. Identification of two rat liver proteins with paraoxonase activity: biochemical evidence for the identity of paraoxonase and arylesterase (1999), Chem. Biol. Interact., 119-120, 263-275.
[Kuo 1995] Kuo, C.L.; La Du, B.N. Comparison of purified human and rabbit serum paraoxonases (1995), Drug Metab. Dispos., 23, 935-944.
[Vanhooke 1996] Vanhooke, J.L.; Benning, M.M.; Raushel, F.M.; Holden, H.M. Three-dimensional structure of the zinc-containing phosphotriesterase with the bound substrate analog diethyl 4-methylbenzylphosphonate (1996), Biochemistry, 35, 6020-6025.
[Rodrigo 2003] Rodrigo, L.; Gil, F.; Hernandez, A.F.; Lopez, O.; Pla, A. Identification of paraoxonase 3 in rat liver microsomes: purification and biochemical properties (2003), Biochem. J., 376, 261-268.
[Lorentz 2001] Lorentz, K.; Wirtz, W.; Weiss, T. Continuous monitoring of arylesterase in human serum (2001), Clin. Chim. Acta, 308, 69-78.
[Fenster 2000] Fenster, K.M.; Parkin, K.L.; Steele, J.L. Characterization of an arylesterase from Lactobacillus helveticus CNRZ32 (2000), J. Appl. Microbiol., 88, 572-583.
[Fenster 2003] Fenster, K.M.; Parkin, K.L.; Steele, J.L. Nucleotide sequencing, purification, and biochemical properties of an arylesterase from Lactobacillus casei LILA (2003), J. Dairy Sci., 86, 2547-2557.
[Brushia 2001] Brushia, R.J.; Forte, T.M.; Oda, M.N.; La Du, B.N.; Bielicki, J.K. Baculovirus-mediated expression and purification of human serum paraoxonase 1A (2001), J. Lipid Res., 42, 951-958.
[Cummins 2001] Cummins, I.; Burnet, M.; Edwards, R. Biochemical characterization of esterases active in hydrolysing xenobiotics in wheat and competing weeds (2001), Physiol. Plant., 113, 477-485.
[Lu 2005] Lu, H.; Zhu, J.; Zang, Y.; Ze, Y.; Qin, J. Cloning, high level expression of human paraoxonase-3 in Sf9 cells and pharmacological characterization of its product (2005), Biochem. Pharmacol., 70, 1019-1025.
[Yeung 2004] Yeung, D.T.; Josse, D.; Nicholson, J.D.; Khanal, A.; McAndrew, C.W.; Bahnson, B.J.; Lenz, D.E.; Cerasoli, D.M. Structure/function analyses of human serum paraoxonase (HuPON1) mutants designed from a DFPase-like homology model (2004), Biochim. Biophys. Acta, 1702, 67-77.
[Nguyen 2004] Nguyen, S.D.; Sok, D.E. Effect of 3,4-dihydroxyphenylalanine on Cu2+-induced inactivation of HDL-associated paraoxonase1 and oxidation of HDL; inactivation of paraoxonase1 activity independent of HDL lipid oxidation (2004), Free Radic. Res., 38, 969-976.
[Khersonsky 2006] Khersonsky, O.; Tawfik, D.S. The histidine 115-histidine 134 dyad mediates the lactonase activity of mammalian serum paraoxonases (2006), J. Biol. Chem., 281, 7649-7656.
[Draganov 2005] Draganov, D.I.; Teiber, J.F.; Speelman, A.; Osawa, Y.; Sunahara, R.; La Du, B.N. Human paraoxonases (PON1, PON2, and PON3) are lactonases with overlapping and distinct substrate specificities (2005), J. Lipid Res., 46, 1239-1247.
[Miyamoto 2005] Miyamoto, T.; Takahashi, Y.; Oohashi, T.; Sato, K.; Oikawa, S. Bovine paraoxonase 1 activities in serum and distribution in lipoproteins (2005), J. Vet. Med. Sci., 67, 243-248.
[Roodveldt 2005] Roodveldt, C.; Tawfik, D.S. Directed evolution of phosphotriesterase from Pseudomonas diminuta for heterologous expression in Escherichia coli results in stabilization of the metal-free state (2005), Protein Eng. Des. Sel., 18, 51-58.
[Zhou 2004] Zhou, X.; Scharf, M.E.; Sarath, G.; Meinke, L.J.; Chandler, L.D.; Siegfried, B.D. Partial purification and characterization of a methyl-parathion resistance-associated general esterase in Diabrotica virgifera virgifera (Coleoptera: Chrysomelidae) (2004), Pestic. Biochem. Physiol., 78, 114-125.
[Lu 2006] Lu, H.; Zhu, J.; Zang, Y.; Ze, Y.; Qin, J. Cloning, purification, and refolding of human paraoxonase-3 expressed in Escherichia coli and its characterization (2006), Protein Expr. Purif., 46, 92-99.
[Juretic 2006] Juretic, D.; Motejlkova, A.; Kunovi?, B.; Reki?, B.; Flegar-Mestri?, Z.; Vuji?, L.; Mesi?, R.; Lukac-Bajalo, J.; Simeon-Rudolf, V. Paraoxonase/arylesterase in serum of patients with type II diabetes mellitus (2006), Acta Pharm., 56, 59-68.
[Santanam 2007] Santanam, N.; Parthasarathy, S. Aspirin is a substrate for paraoxonase-like activity: implications in atherosclerosis (2007), Atherosclerosis, 191, 272-275.
[Nguyen 2006] Nguyen, S.D.; Sok, D.E. Preferable stimulation of PON1 arylesterase activity by phosphatidylcholines with unsaturated acyl chains or oxidized acyl chains at sn-2 position (2006), Biochim. Biophys. Acta, 1758, 499-508.
[Rochu 2007] Rochu, D.; Renault, F.; Clery-Barraud, C.; Chabriere, E.; Masson, P. Stability of highly purified human paraoxonase (PON1): Association with human phosphate binding protein (HPBP) is essential for preserving its active conformation(s) (2007), Biochim. Biophys. Acta, 1774, 874-883.
[Sirivarasai 2007] Sirivarasai, J.; Kaojarern, S.; Yoovathaworn, K.; Sura, T. Paraoxonase (PON1) polymorphism and activity as the determinants of sensitivity to organophosphates in human subjects (2007), Chem. Biol. Interact., 168, 184-192.
[Schulpis 2007a] Schulpis, K.H.; Karikas, G.A.; Bartzeliotou, A.; Papakonstantinou, E.D.; Kalogerakou, M.; Tsakiris, S. The effect of diet on paraoxonase 1/arylesterase activities in patients with disorders of galactose metabolism (2007), Clin. Endocrinol. (Oxf.), 67, 687-692.
[Isik 2007] Isik, A.; Koca, S.S.; Ustundag, B.; Celik, H.; Yildirim, A. Paraoxonase and arylesterase levels in rheumatoid arthritis (2007), Clin. Rheumatol., 26, 342-348.
[Schulpis 2007b] Schulpis, K.H.; Bartzeliotou, A.; Tsakiris, S.; Gounaris, A.; Papassotiriou, I. Serum paraoxonase/arylesterase activities in phenylketonuric patients on diet (2007), Eur. J. Clin. Nutr., 61, 803-808.
[Renault 2006] Renault, F.; Chabriere, E.; Andrieu, J.; Dublet, B.; Masson, P.; Rochu, D. Tandem purification of two HDL-associated partner proteins in human plasma, paraoxonase (PON1) and phosphate binding protein (HPBP) using hydroxyapatite chromatography (2006), J. Chromatogr. B, 836, 15-21.
[Park 2006] Park, C.H.; Nguyen, S.D.; Kim, M.R.; Jeong, T.S.; Sok, D.E. Differential effect of lysophospholipids on activities of human plasma paraoxonase1, either soluble or lipid-bound (2006), Lipids, 41, 371-380.
[Kanamori-Kataoka 2009] Kanamori-Kataoka, M.; Seto, Y. Paraoxonase activity against nerve gases measured by capillary electrophoresis and characterization of human serum paraoxonase (PON1) polymorphism in the coding region (Q192R) (2009), Anal. Biochem., 385, 94-100.
[Efrat 2009] Efrat, M.; Rosenblat, M.; Mahmood, S.; Vaya, J.; Aviram, M. Di-oleoyl phosphatidylcholine (PC-18:1) stimulates paraoxonase 1 (PON1) enzymatic and biological activities: in vitro and in vivo studies (2009), Atherosclerosis, 202, 461-469.
[Yildiz 2008] Yildiz, A.; Gur, M.; Demirbag, R.; Yilmaz, R.; Akyol, S.; Aslan, M.; Erel, O. Paraoxonase and arylesterase activities in untreated dipper and non-dipper hypertensive patients (2008), Clin. Biochem., 41, 779-784.
[Nus 2008] Nus, M.; Sanchez-Muniz, F.J.; Gago, J.V.; Lopez-Oliva, E.; Sanchez-Montero, J.M. Determination of rat and mice arylesterase activity using serum mimetics (2008), Enzyme Microb. Technol., 43, 252-256.
[Chang 2008] Chang, P.; Long, D.; Sun, Q.; Wang, Q.; Bu, Y.; Wu, Y. Identification and characterization of a splice variant of the catalytic domain of mouse NTE-related esterase (2008), Gene, 417, 43-50.
[Rock 2008] Rock, W.; Rosenblat, M.; Miller-Lotan, R.; Levy, A.P.; Elias, M.; Aviram, M. Consumption of wonderful variety pomegranate juice and extract by diabetic patients increases paraoxonase 1 association with high-density lipoprotein and stimulates its catalytic activities (2008), J. Agric. Food Chem., 56, 8704-8713.
[Park 2008] Park, Y.J.; Yoon, S.J.; Lee, H.B. A novel thermostable arylesterase from the archaeon Sulfolobus solfataricus P1: purification, characterization, and expression (2008), J. Bacteriol., 190, 8086-8095.
[Moren 2008] Moren, X.; Deakin, S.; Liu, M.L.; Taskinen, M.R.; James, R.W. HDL subfraction distribution of paraoxonase-1 and its relevance to enzyme activity and resistance to oxidative stress (2008), J. Lipid Res., 49, 1246-1253.
[Kim 2008] Kim, S.B.; Lee, W.; Ryu, Y.W. Cloning and characterization of thermostable esterase from Archaeoglobus fulgidus (2008), J. Microbiol., 46, 100-107.
[Nguyen 2009] Nguyen, S.D.; Hung, N.D.; Cheon-Ho, P.; Ree, K.M.; Dai-Eun, S. Oxidative inactivation of lactonase activity of purified human paraoxonase 1 (PON1) (2009), Biochim. Biophys. Acta, 1790, 155-160.
[Samra 2010] Samra, Z.Q.; Shabir, S.; Rehmat, Z.; Zaman, M.; Nazir, A.; Dar, N.; Athar, M.A. Synthesis of cholesterol-conjugated magnetic nanoparticles for purification of human paraoxonase 1 (2010), Appl. Biochem. Biotechnol., 162, 671-686.
[Otto 2010] Otto, T.C.; Kasten, S.A.; Kovaleva, E.; Liu, Z.; Buchman, G.; Tolosa, M.; Davis, D.; Smith, J.R.; Balcerzak, R.; Lenz, D.E.; Cerasoli, D.M. Purification and characterization of functional human paraoxonase-1 expressed in Trichoplusia ni larvae (2010), Chem. Biol. Interact., 187, 388-392.
[Hwang 2010] Hwang, H.; Kim, S.; Yoon, S.; Ryu, Y.; Lee, S.Y.; Kim, T.D. Characterization of a novel oligomeric SGNH-arylesterase from Sinorhizobium meliloti 1021 (2010), Int. J. Biol. Macromol., 46, 145-152.
[Hwang 2011] Hwang, H.; Kim, S.; Park, S.; Ngo, T.D.; Kim, K.K.; Kim, T.D. Crystallization and diffraction analysis of Sm23: an SGNH-family arylesterase from Sinorhizobium meliloti 1021 (2011), Acta Crystallogr. Sect. F, 67, 572-574.
[Wang 2011] Wang, G.; Meng, K.; Luo, H.; Wang, Y.; Huang, H.; Shi, P.; Pan, X.; Yang, P.; Yao, B. Molecular cloning and characterization of a novel SGNH arylesterase from the goat rumen contents (2011), Appl. Microbiol. Biotechnol., 91, 1561-1570.
[Valiyaveettil 2010] Valiyaveettil, M.; Alamneh, Y.; Biggemann, L.; Soojhawon, I.; Doctor, B.P.; Nambiar, M.P. Efficient hydrolysis of the chemical warfare nerve agent tabun by recombinant and purified human and rabbit serum paraoxonase 1 (2010), Biochem. Biophys. Res. Commun., 403, 97-102.
[Bayrak 2011] Bayrak, A.; Bayrak, T.; Demirpence, E.; Kilinc, K. Differential hydrolysis of homocysteine thiolactone by purified human serum (192)Q and (192)R PON1 isoenzymes (2011), J. Chromatogr. B, 879, 49-55.
[Valiyaveettil 2011b] Valiyaveettil, M.; Alamneh, Y.; Biggemann, L.; Soojhawon, I.; Farag, H.A.; Agrawal, P.; Doctor, B.P.; Nambiar, M.P. In vitro efficacy of paraoxonase 1 from multiple sources against various organophosphates (2011), Toxicol. In Vitro, 25, 905-913.
[Hiblot 2012] Hiblot, J.; Gotthard, G.; Chabriere, E.; Elias, M. Structural and enzymatic characterization of the lactonase SisLac from Sulfolobus islandicus (2012), PLoS One, 7, e47028.
[Erzengin 2014] Erzengin, M.; Demir, D.; Arslan, M.; Sinan, S. Purification and characterization of paraoxonase 1 (PON1) from Swiss Black, Holstein, and Montofon bovines (2014), Appl. Biochem. Biotechnol., 173, 1597-1606.
[Bajaj 2014] Bajaj, P.; Aggarwal, G.; Tripathy, R.K.; Pande, A.H. Interplay between amino acid residues at positions 192 and 115 in modulating hydrolytic activities of human paraoxonase 1 (2014), Biochimie, 105, 202-210.
[Bzdrenga 2014] Bzdrenga, J.; Hiblot, J.; Gotthard, G.; Champion, C.; Elias, M.; Chabriere, E. SacPox from the thermoacidophilic crenarchaeon Sulfolobus acidocaldarius is a proficient lactonase (2014), BMC Res. Notes, 7, 333.
[Navarro-Gonzalez 2012] Navarro-Gonzalez, I.; Sanchez-Ferrer, A.; Garcia-Carmona, F. Molecular characterization of a novel arylesterase from the wine-associated acetic acid bacterium Gluconobacter oxidans 621H (2012), J. Agric. Food Chem., 60, 10789-10795.
[Esteban-Torres 2014] Esteban-Torres, M.; Barcenilla, J.M.; Mancheno, J.M.; de las Rivas, B.; Munoz, R. Characterization of a versatile arylesterase from Lactobacillus plantarum active on wine esters (2014), J. Agric. Food Chem., 62, 5118-5125.
[Kallnik 2014] Kallnik, V.; Bunescu, A.; Sayer, C.; Bräsen, C.; Wohlgemuth, R.; Littlechild, J.; Siebers, B. Characterization of a phosphotriesterase-like lactonase from the hyperthermoacidophilic crenarchaeon Vulcanisaeta moutnovskia (2014), J. Biotechnol., 190, 11-17.
[Tripathy 2017] Tripathy, R.K.; Aggarwal, G.; Bajaj, P.; Kathuria, D.; Bharatam, P.V.; Pande, A.H. Towards understanding the catalytic mechanism of human paraoxonase 1 experimental and in silico mutagenesis studies (2017), Appl. Biochem. Biotechnol., 182, 1642-1662 .
[Inmaculada 2016] Inmaculada, N.; Francisco, G. Characterization of cross-linked immobilized arylesterase from Gluconobacter oxydans 621H with activity toward cephalosporin C and 7-aminocephalosporanic acid (2016), Biotechnol. Prog., 32, 36-42 .
[Le 2015] Le, Q.A.; Chang, R.; Kim, Y.H. Rational design of paraoxonase 1 (PON1) for the efficient hydrolysis of organophosphates (2015), Chem. Commun. (Camb.), 51, 14536-14539 .
[Cebi 2015] Cebi, A.; Akgun, E.; Esen, R.; Demir, H.; Cifci, A. The activities of serum paraoxonase and arylesterase and lipid profile in acute myeloid leukemia preliminary results (2015), Eur. Rev. Med. Pharmacol. Sci., 19, 4590-4594 .
[Haernvall 2017] Haernvall, K.; Zitzenbacher, S.; Yamamoto, M.; Schick, M.B.; Ribitsch, D.; Guebitz, G.M. A new arylesterase from Pseudomonas pseudoalcaligenes can hydrolyze ionic phthalic polyesters (2017), J. Biotechnol., 257, 70-77 .